Reaction: alpha-maltose 6'-phosphate (MNXM1104316) + 2 H(+) (MNXM1) + Protein histidine (MNXM3704) = D-maltose (MNXM1106000) + Protein N(pi)-phospho-L-histidine (MNXM90093)
Mass and charge balanced.
Compounds:
- alpha-maltose 6'-phosphate (MNXM1104316; chebi:57478), C12H21O14P, charge -2, SMILES O=P([O-])([O-])OC[C@H]1O[C@H](O[C@H]2[C@H](O)[C@@H](O)[C@@H](O)O[C@@H]2CO)[C@H](O)[C@@H](O)[C@@H]1O
- H(+) (MNXM1; mnx:PROTON), H, charge 1, SMILES [H+]
- Protein histidine (MNXM3704; keggC:C00615), C7H8N4O2*2, charge 0, SMILES [*]NC(=O)[C@H](CC1=CNC=N1)NC([*])=O
- D-maltose (MNXM1106000; chebi:17306), C12H22O11, charge 0, SMILES OC[C@H]1O[C@H](O[C@H]2[C@H](O)[C@@H](O)C(O)O[C@@H]2CO)[C@H](O)[C@@H](O)[C@@H]1O
- Protein N(pi)-phospho-L-histidine (MNXM90093; keggC:C04261), C7H9N4O5P*2, charge 0, SMILES [*]NC(=O)[C@H](CC1=CN=CN1P(=O)(O)O)NC([*])=O

The same reaction in each source database:
- KEGG: Protein N(pi)-phospho-L-histidine + Maltose <=> Protein histidine + Maltose 6'-phosphate
- ModelSEED: Maltose + Protein N-pros-phosphohistidine = maltose-6-phosphate + Protein histidine

Names: protein-N(pi)-phosphohistidine:maltose 6'-phosphotransferase; Protein-N(pai)-phosphohistidine:sugar N(pai)-phosphotransferase; R04111; protein-N(pi)-phosphohistidine--maltose phosphotransferase
EC numbers: 2.7.1.208 (protein-N(pi)-phosphohistidine--maltose phosphotransferase); 2.7.1.69 (Transferred entry: 2.7.1.191, 2.7.1.192, 2.7.1.193, 2.7.1.194, 2.7.1.195, 2.7.1.196, 2.7.1.197, 2.7.1.198, 2.7.1.199, 2.7.1.200, 2.7.1.201, 2.7.1.202, 2.7.1.203, 2.7.1.204, 2.7.1.205, 2.7.1.206, 2.7.1.207 and 2.7.1.208)
Source identifiers: KEGG R04111, KEGG R06236, ModelSEED rxn06592, ModelSEED rxn15449
MetaNetX MNXR148555
